Cnga4 (MGI:MGI:2664099)
GO-CAM causal activity model. Organism: Mus musculus.

Annotated activities:
- Cnga4 acts causally upstream of or within sensory perception of smell [PMID 12649326]
- Cnga4 has monoatomic ion channel activity [PMID 12649326]